Increase, leukocyte adherence
Key event 1378, AOP-Wiki

Level of organisation: Tissue
Downstream events: Activate, leukocyte

Part of:
- Gastric ulcer formation (AOP 217, as key event)